Vmn1r74 (MGI:MGI:2159644)
Organism: Mus musculus
Type: Gene Ontology causal activity model

Annotated activities:
- Vmn1r74 acts causally upstream of or within response to pheromone [PMID 11802169]
- Vmn1r74 has pheromone binding [PMID 11802169]
- Vmn1r74 has pheromone receptor activity [PMID 11802169]
Other statements:
- Vmn1r74 (located in plasma membrane) [PMID 11802169]